NQO1 (NAD(P)H dehydrogenase, quinone 1)
Signalling relations curated in SPIKE. Organism: Homo sapiens.

Upstream: KDM2B activates (+) NQO1 by demethylation. By demethylation of the histone H3 attached to the promoter of this gene. [Polytarchou 2008, PMID 18838535]
Upstream: AP-1_I regulates (effect not stated) NQO1 by transcription regulation [Venugopal 1996, PMID 8962164]
Upstream: BACH1 inhibits (-) NQO1 by transcription regulation [Dhakshinamoorthy 2005, PMID 15734732]
Upstream: NFE2L2 activates (+) NQO1 by transcription regulation [Jyrkk?nen 2008, PMID 18535259] [Liu 2008, PMID 18241676]
Interacts with: ING1 [PMID 18388957]; HSPA1A (IP) [PMID 16713569]